Frequent mutations in positive (green) and negative (red) regulators of the NF‐KB pathway in MM
Clinical benefit of ixazomib plus lenalidomide‐dexamethasone in myeloma patients with non‐canonical NF‐κB pathway activation. Ajeeta B. Dash, et al. Eur J Haematol. 2020 Sep;105(3):274-285. PMC7497066, F1

Frequent mutations in positive (green) and negative (red) regulators of the NF‐κB pathway in MM. TRAF3 is an important negative regulator and NIK an important positive regulator of the non‐canonical NF‐κB signaling pathway. Figure reproduced and adapted under the Creative Commons Attribution License (CCBY 3.0; https://creativecommons.org/licenses/by/3.0/) from Demchenko & Kuehl, Oncotarget 2010;1(1):59‐68. MM, multiple myeloma; NF‐κB, nuclear factor kappa B

Automatic matches of the figure's words to Homo sapiens gene names (unchecked): LTBR, CD79A, CD79B, BCR, TRAF5, TRAF6, TRAF3, TRAF2, BCL10, MALT1, CYLD, RELB
